# LldR regulon

Organism: Shewanella loihica PV-4
Source: RegPrecise 3
Regulator type: Transcription factor
Regulation mode: activator (repressor)
Size: 3 genes in 1 operons
Method: comparative genomics reconstruction; positions are relative to the first gene's start codon

Regulated operons:
- lldE-lldF-lldG. Site: TAAATTAGCACTACTTATTAT at -154 (score 6.1). Genes: lldE (Shew_3004): Predicted L-lactate dehydrogenase, Fe-S oxidoreductase subunit YkgE; lldF (Shew_3005): Predicted L-lactate dehydrogenase, Iron-sulfur cluster-binding subunit YkgF; lldG (Shew_3006): Predicted L-lactate dehydrogenase, hypothetical protein subunit SO1518.

Biological process: Lactate utilization
Effector: L-lactate
Regulator family: LysR
Regulator locus tag: Shew_3007
Regulog: LldR - Shewanellaceae
